# hydroxybutyrate-dimer hydrolase
EC 3.1.1.22
Class: Hydrolases > Acting on ester bonds > Carboxylic-ester hydrolases
Systematic name: (R)-3-((R)-3-hydroxybutanoyloxy)butanoate hydroxybutanoylhydrolase
Also called: D-(-)-3-hydroxybutyrate-dimer hydrolase

Reaction
* (R)-3-((R)-3-hydroxybutanoyloxy)butanoate + H2O = 2 (R)-3-hydroxybutanoate

Reactions in KEGG
* (R)-3-((R)-3-Hydroxybutanoyloxy)butanoate + H2O <=> 2 (R)-3-Hydroxybutanoate (R00048)

Substrates
* (R)-3-((R)-3-hydroxybutanoyloxy)butanoate; H2O

Products
* (R)-3-hydroxybutanoate

Pathways
* Butanoate metabolism (map00650)
* Metabolic pathways (map01100)

Orthologs
* hydroxybutyrate-dimer hydrolase (K07518)

History
* EC 3.1.1.22 created 1972

References
* Delafield FP et al. beta-Hydroxybutyric dehydrogenase and dimer hydrolase of Pseudomonas lemoignei. J Biol Chem 240:4023-8 (1965) PMID:4954074
